A mathematical model


Rules and equations
- d(vf)/dt = (Ipost - gca * minf(Vf, v1, v2) * (Vf - Vca) - gk * wf * (Vf - VK) - ga * mainf(vf, kma, vma) * ha * (Vf - VK) - gl * (Vf - Vl) - ginh * s * (vf - Vsyn)) / c1
- d(wf)/dt = (wfinf(Vf, v4, v5) - wf) / tauw(Vf, tauwfhi, tauwflo, v3, v4)
- d(ha)/dt = (hainf(vf, kha, vha) - ha) / tauha(vf, k, kha, tauhhi, tauhlo, tauhmed, vha, vma)
- d(d)/dt = (1 - d) * Heav(vtheta - v) / taua - d * Heav(v - vtheta) / taub
- d(s)/dt = (-s) * (Heav(vtheta - v) / tauk + Heav(v - vtheta) * sdecayup)
- d(y)/dt = 1
- d(tf)/dt = 0
- d(period)/dt = 0
- v = -50 + 50 * heav(TA - mod(t, per))
- phase = tf / per
- window = Heav(vf - vha) - Heav(vf - vma - k)
- v1 = -1.2
- v2 = 18
- v3 = 0
- v4 = 5
- gk = 8
- gl = 2
- gca = 4
- vk = -84
- vl = -60
- vca = 120
- c = 40
- vsyn = -80
- vtheta = -25
- sdecayup = 0
- t = time

Functions
- max(x, y) = {x if x > y; otherwise y}
- min(x, y) = {x if x < y; otherwise y}
- heav(x) = {0 if x < 0; 0.5 if x = 0; 1 if x > 0}
- mod(x, y) = {x - y * ceiling(x / y) if x < 0 xor y < 0; otherwise x - y * floor(x / y)}
- minf(v, v1, v2) = 0.5 * (1 + tanh((v - v1) / v2))
- winf(v, v3, v4) = 0.5 * (1 + tanh((v - v3) / v4))
- wfinf(v, v4, v5) = 0.5 * (1 + tanh((v - v5) / v4))
- tauw(v, tauwfhi, tauwflo, v3, v4) = tauwflo + (tauwfhi - tauwflo) * winf(v, v4, v3)
- hainf(v, kha, vha) = 1 / (1 + exp((v - vha) / kha))
- mainf(v, kma, vma) = 1 / (1 + exp((-(v - vma)) / kma))
- tauha(v, k, kha, tauhhi, tauhlo, tauhmed, vha, vma) = tauhhi + (tauhlo - tauhhi) * hainf(v, vha, kha) + (tauhmed - tauhhi) * (Heav(v - vha) - Heav(v - vma - k))

Parameters
ipost = 45; v5 = 20; k = 2; ga = 2; vma = -10; kma = 0.5; ginh = 1.85; vha = -15; kha = 0.5; tauhlo = 465; tauhhi = 10; tauhmed = 1200
tauwflo = 15; tauwfhi = 2; taua = 400; taub = 5; tauk = 125; c1 = 2; TA = 5; per = 500; ha = 1; vf = 0; wf = 0; d = 0
s = 0; y = 0; tf = 0; period = 0

This is DBdep+A.ode (SBML model, repository matthiaskoenig/sbmlutils).



XPP model
This model was converted from XPP ode format to SBML using sbmlutils-0.1.5a6.
# This is a a morris-lecar system with IA and depression. # The interesting phase plane for # the "middle" branch is the v vs. ha. Note also that the v vs w phase plane # can have a quintic v nullcline.
#dv/dt = ( I - gca*minf(V)*(V-Vca)-gk*w*(V-VK)-GL*(v-vL))/c #dw/dt = (winf(V)-w)/(tauwleft +(tauwright - tauwleft)*Heav(v-0)) v=-50+50*heav(TA-mod(t,per)) dvf/dt = ( Ipost - gca*minf(Vf)*(Vf-Vca)-gk*wf*(Vf-VK)-ga*mainf(vf)*ha*(Vf-VK)-gl*(Vf-Vl)-ginh* s*(vf-Vsyn))/c1 dwf/dt = (wfinf(Vf)-wf)/tauw(Vf) dha/dt = (hainf(vf) - ha)/tauha(vf) d'=(1-d)*Heav(vtheta-v)/taua -d*Heav(v-vtheta)/taub s'=-s*(Heav(vtheta-v)/tauk + Heav(v-vtheta)*sdecayup) y'=1 tf'=0 period'=0
minf(v)=.5*(1+tanh((v-v1)/v2)) winf(v)=.5*(1+tanh((v-v3)/v4)) wfinf(v)=.5*(1+tanh((v-v5)/v4)) tauw(v)=tauwflo+(tauwfhi-tauwflo)*winf(v) hainf(v)=1/(1+exp((v-vha)/kha)) mainf(v)=1/(1+exp(-(v-vma)/kma)) #tauha(v)=tauhhi+(tauhlo-tauhhi)*hainf(v) tauha(v)=tauhhi+(tauhlo-tauhhi)*hainf(v) + (tauhmed-tauhhi)*(Heav(v-vha) - Heav(v-vma-k)) p ipost=45 v5=20 k=2 p ga=2 vma=-10 kma=0.5 p ginh=1.85 p vha=-15 kha=0.5 p tauhlo=465 tauhhi=10 tauhmed=1200 p tauwflo=15 tauwfhi=2 # p tauwleft=200 tauwright=100 p taua=400 taub=5 tauk=125 c1=2 p TA=5 p per=500 # flags
global 1 v-vtheta {s=d} global 1 v-vtheta {y=0} global 1 vf-0 {tf=y} global 1 v+24.99 {period=y}
# auxilary functions aux phase=tf/per aux v=v aux window=Heav(vf-vha) - Heav(vf-vma-k) #ma=mainf(V) v1=-1.2 v2=18 v3=0 v4=5 gk=8 gl=2 gca=4 vk=-84 vl=-60 vca=120 c=40 vsyn=-80 vtheta=-25 sdecayup=0
ha(0)=1
@ total=5000,dt=1,xlo=-60,xhi=60,ylo=-.125,yhi=.6, # xp=vf,yp=wf @ nmesh=200,maxstor=100000,bounds=10000 done
This file has been produced by sbmlutils.
Copyright © 2017 Matthias Koenig
Redistribution and use of any part of this model, with or without modification, are permitted provided that the following conditions are met:
Redistributions of this SBML file must retain the above copyright notice, this list of conditions and the following disclaimer.
Redistributions in a different form must reproduce the above copyright notice, this list of conditions and the following disclaimer in the documentation and/or other materials provided with the distribution.